Reaction class: C1c-C2c:*-*:C1c+C6a+O1a-C2c+C6a+O1a; C1c-C2c:*-*:C1c+C6a+O1a-C2c+C6a+O1a
KEGG reaction class RC00742 (atom-type changes at the reaction centre, the different atoms and the matched atoms)

## Substrate-product pairs
* meso-Tartaric acid / Dihydroxyfumarate

## Reactions
* meso-Tartaric acid + NAD+ <=> Dihydroxyfumarate + NADH + H+ (R02544)
